Organism: Haloquadratum walsbyi (strain DSM 16790 / HBSQ001)

Sub-pathway: L-seryl-tRNA(Sec) from L-serine and tRNA(Sec)
Step 1 of 1: Serine--tRNA ligase, gene serS (HQ_3138A), UniProt Q18FL9, EC 6.1.1.11
  tRNA(Ser) + L-serine + ATP = L-seryl-tRNA(Ser) + AMP + diphosphate + H(+) [RHEA:12292]
  tRNA(Sec) + L-serine + ATP = L-seryl-tRNA(Sec) + AMP + diphosphate + H(+) [RHEA:42580]
  Location: Cytoplasm
  Evidence for the pathway: by sequence model

Pathway: selenocysteinyl-tRNA(Sec) biosynthesis (aminoacyl-trna biosynthesis) in Haloquadratum walsbyi (strain DSM 16790 / HBSQ001).
